Network: Remethylation, THF to 5-MTHF
KEGG network element N01629, Homo sapiens
Type: Reference

[Definition]
THF -- SHMT >> MTHFR -> 5-MTHF

[Steps]
1) THF (Tetrahydrofolate) is converted or moved to 5-MTHF (5-Methyltetrahydrofolate) by SHMT (SHMT1, SHMT2), then MTHFR.

[Metabolites]
* Tetrahydrofolate (C00101)
* 5-Methyltetrahydrofolate (C00440)

[Genes]
* SHMT1; serine hydroxymethyltransferase 1 (GeneID 6470)
* SHMT2; serine hydroxymethyltransferase 2 (GeneID 6472)
* MTHFR; methylenetetrahydrofolate reductase (GeneID 4524)

[Network maps]
* Methionine metabolism (nt06030)
* Folate metabolism (nt06038)

[Pathways]
* One carbon pool by folate (hsa00670)

[References]
* Brosnan JT and Brosnan ME. The sulfur-containing amino acids: an overview. J Nutr 136:1636S-1640S (2006) doi:10.1093/jn/136.6.1636S
